MNXR203192: reaction in the MetaNetX namespace

Reaction: 3,5-dimethylbenzaldehyde + H2O2 = 3,5-dimethylbenzyl alcohol + O2
Mass and charge balanced.

The same reaction in each source database:
- Rhea 80463: 3,5-dimethylbenzyl alcohol + O2 = 3,5-dimethylbenzaldehyde + H2O2
